UMP biosynthesis via de novo pathway in Haemophilus ducreyi (strain 35000HP / ATCC 700724)

Class: Pyrimidine metabolism

Sub-pathway: (S)-dihydroorotate from bicarbonate
Step 1 of 3: Carbamoyl phosphate synthase small chain, gene carA (HD_0235), UniProt Q7VP66, EC 6.3.5.5
  hydrogencarbonate + L-glutamine + 2 ATP + H2O = carbamoyl phosphate + L-glutamate + 2 ADP + phosphate + 2 H(+) [RHEA:18633]
  L-glutamine + H2O = L-glutamate + NH4(+) [RHEA:15889]
  Function: Small subunit of the glutamine-dependent carbamoyl phosphate synthetase (CPSase). CPSase catalyzes the formation of carbamoyl phosphate from the ammonia moiety of glutamine, carbonate, and phosphate donated by ATP, constituting the first step of 2 biosynthetic pathways, one leading to arginine and/or urea and the other to pyrimidine nucleotides. The small subunit (glutamine amidotransferase) binds and cleaves glutamine to supply the large subunit with the substrate ammonia.
  Evidence for the pathway: by sequence model
Step 1 of 3: Carbamoyl phosphate synthase large chain, gene carB (HD_0233), UniProt Q7VP67, EC 6.3.4.16, 6.3.5.5
  hydrogencarbonate + L-glutamine + 2 ATP + H2O = carbamoyl phosphate + L-glutamate + 2 ADP + phosphate + 2 H(+) [RHEA:18633]
  hydrogencarbonate + NH4(+) + 2 ATP = carbamoyl phosphate + 2 ADP + phosphate + 2 H(+) [RHEA:18029]
  Cofactors: Mg(2+), Mn(2+)
  Evidence for the pathway: by sequence model

Sub-pathway: orotate from (S)-dihydroorotate (quinone route)
Step 1 of 1: Dihydroorotate dehydrogenase (quinone), gene pyrD (HD_1626), UniProt Q7VL56, EC 1.3.5.2
  (S)-dihydroorotate + a quinone = orotate + a quinol [RHEA:30187]
  Cofactors: FMN
  Location: Cell membrane; Peripheral membrane protein
  Function: Catalyzes the conversion of dihydroorotate to orotate with quinone as electron acceptor.
  Evidence for the pathway: by sequence model

Sub-pathway: UMP from orotate
Step 1 of 2: Orotate phosphoribosyltransferase, gene pyrE (HD_1759), UniProt Q7VKV3, EC 2.4.2.10
  orotidine 5'-phosphate + diphosphate = orotate + 5-phospho-alpha-D-ribose 1-diphosphate [RHEA:10380]
  Cofactors: Mg(2+)
  Function: Catalyzes the transfer of a ribosyl phosphate group from 5-phosphoribose 1-diphosphate to orotate, leading to the formation of orotidine monophosphate (OMP).
  Evidence for the pathway: by sequence model
Step 2 of 2: Orotidine 5'-phosphate decarboxylase, gene pyrF (HD_1356), UniProt Q7VLR5, EC 4.1.1.23
  orotidine 5'-phosphate + H(+) = UMP + CO2 [RHEA:11596]
  Function: Catalyzes the decarboxylation of orotidine 5'-monophosphate (OMP) to uridine 5'-monophosphate (UMP).
  Evidence for the pathway: by sequence model
